EC 1.13.12.15: 3,4-dihydroxyphenylalanine oxidative deaminase

Other names: DOPAODA; DOPA oxidative deaminase; oxidative deaminase
Class: Oxidoreductases (EC 1.-.-.-) > Acting on single donors with incorporation of molecular oxygen (oxygenases). The oxygen incorporated need not be derived from O2 (EC 1.13.-.-) > With incorporation of one atom of oxygen (internal monooxygenases or internal mixed function oxidases) (EC 1.13.12.-)
Reaction catalysed:
- 2 L-dopa + O2 = 2 3-(3,4-dihydroxyphenyl)pyruvate + 2 NH4(+)
Rhea reactions: 2 L-dopa + O2 = 2 3-(3,4-dihydroxyphenyl)pyruvate + 2 NH4(+) (RHEA:25880)
Comments:
- One of the three enzymes involved in L-dopa (3,4-dihydroxyphenylalanine) catabolism in the non-oxygenic phototrophic bacterium Rubrivivax benzoatilyticus OU5 (and not Rhodobacter sphaeroides OU5 as had been thought), the other two being EC 4.3.1.22 and EC 2.6.1.49.
- In addition to DOPA, the enzyme can also use L-tyrosine, L-phenylalanine, L-tryptophan and glutamate as substrate, but more slowly.
- Inhibited by NADH and 2-oxoglutarate.
